Candidate Homo sapiens genes, from OCR of the figure and alias matching: EEF1A2, PRMT5, CBX3, KAT8, NSUN2, RUBCNL, TRAF6, CTNNB1, ALKBH5
Candidate Mus musculus genes, from OCR of the figure and alias matching: Eef1a2, Prmt5, Cbx3, Kat8, Nsun2, Rubcnl, Traf6, Ctnnb1, Alkbh5

Caption: Molecular mechanisms by which lactylation promotes colorectal cancer (CRC) cell proliferation. Note: The diagram illustrates two major signalling pathways through which lactate enhances malignant proliferation in CRC cells. On the left, the NSUN2‒m5C axis: lactate induces H3K18la, upregulates NSUN2 expression and promotes NSUN2 K388la self‐lactylation, thereby driving m5C modification and autophagy activation, ultimately strengthening β‐catenin/Wnt signalling. On the right, the eEF1A2 Kla axis: lactate, via KAT8‐catalysed eEF1A2 K408la, engages regulatory interactions with PRMT5, ALKBH5 and CBX3 to facilitate protein translation and gene transcription. Together, these pathways converge to promote tumour cell proliferation, underscoring the central role of lactylation in CRC progression
Paper: Lactylation in colorectal cancer: Unveiling novel mechanisms in metabolism, progression and therapeutic targeting. Ming Liu, et al. Clin Transl Med. 2026 Feb;16(2). PMC12917924, F2
Pathway figure: Molecular mechanisms by which lactylation promotes colorectal cancer (CRC) cell proliferation
